Reaction: N-acetyl-D-galactosamine 6-phosphate (MNXM1107574) + 2 H(+) (MNXM1) + Protein histidine (MNXM3704) = N-acetyl-beta-D-galactosamine (MNXM2543) + Protein N(pi)-phospho-L-histidine (MNXM90093)
Mass and charge balanced.
Compounds:
- N-acetyl-D-galactosamine 6-phosphate (MNXM1107574; chebi:71673), C8H14NO9P, charge -2, SMILES CC(=O)N[C@H]1C(O)O[C@H](COP(=O)([O-])[O-])[C@H](O)[C@@H]1O
- H(+) (MNXM1; mnx:PROTON), H, charge 1, SMILES [H+]
- Protein histidine (MNXM3704; keggC:C00615), C7H8N4O2*2, charge 0, SMILES [*]NC(=O)[C@H](CC1=CNC=N1)NC([*])=O
- N-acetyl-beta-D-galactosamine (MNXM2543; chebi:28497), C8H15NO6, charge 0, SMILES CC(=O)N[C@@H]1[C@@H](O)[C@@H](O)[C@@H](CO)O[C@H]1O
- Protein N(pi)-phospho-L-histidine (MNXM90093; keggC:C04261), C7H9N4O5P*2, charge 0, SMILES [*]NC(=O)[C@H](CC1=CN=CN1P(=O)(O)O)NC([*])=O

The same reaction in each source database:
- ModelSEED: N-Acetyl-beta-D-galactosamine + Protein N-pros-phosphohistidine = N-Acetyl-D-galactosamine 6-phosphate + Protein histidine

Names: Protein-N(pai)-phosphohistidine:N-Acetyl-D-galactosamine N(pai)-phosphotransferase; R08366
EC numbers: 2.7.1.69 (Transferred entry: 2.7.1.191, 2.7.1.192, 2.7.1.193, 2.7.1.194, 2.7.1.195, 2.7.1.196, 2.7.1.197, 2.7.1.198, 2.7.1.199, 2.7.1.200, 2.7.1.201, 2.7.1.202, 2.7.1.203, 2.7.1.204, 2.7.1.205, 2.7.1.206, 2.7.1.207 and 2.7.1.208)
Source identifiers: ModelSEED rxn15728
MetaNetX MNXR173555
